One subsystem of Escherichia coli str. B substr. BL21(DE3) (BioModels MODEL2408040002), a genome-scale metabolic model of Escherichia coli: 14 reactions and 13 genes.
The model assigns no subsystems; reactions are grouped by the KEGG pathway of their KEGG reaction, so a group may be only a fragment of its pathway.

1. NAD diphosphatase, EC 3.6.1.22, 3.6.1.9
   H2O + NAD+ => AMP + 2 H+ + NMN  (cytosol)
   Genes: nudC [ECD_03873] or ligA [ECD_02311]

2. Nicotinamide-nucleotide adenylyltransferase, EC 2.7.7.1, 2.7.7.18
   ATP + H+ + NMN => NAD+ + Diphosphate  (cytosol)
   Genes: nadR [ECD_04266] or nadD [ECD_00608]

3. Nicotinamide-nucleotide amidase, EC 3.5.1.42
   H2O + NMN => Ammonium + Nicotinate D-ribonucleotide  (cytosol)
   Genes: pncC [ECD_02550]

4. Nicotinate-nucleotide adenylyltransferase, EC 2.7.7.1, 2.7.7.18
   ATP + H+ + Nicotinate D-ribonucleotide <=> Deamino-NAD+ + Diphosphate  (cytosol)
   Genes: nadD [ECD_00608]

5. NAD synthase (nh3), EC 6.3.1.5, 6.3.5.1
   ATP + Deamino-NAD+ + Ammonium => AMP + H+ + NAD+ + Diphosphate  (cytosol)
   Genes: nadE [ECD_01709]

6. NAD kinase, EC 2.7.1.23
   ATP + NAD+ => ADP + H+ + NADP+  (cytosol)
   Genes: nadK [ECD_02503]

7. NAD nucleosidase, EC 3.2.2.5, 3.2.2.6, 3.5.1.-
   H2O + NAD+ => ADPribose + H+ + Nicotinamide  (cytosol)

8. Nicotinamidase, EC 3.5.1.19
   H2O + Nicotinamide => Nicotinate + Ammonium  (cytosol)
   Genes: pncA [ECD_01737]

9. Nicotinic acid mononucleotide pyrophosphorylase, EC 6.3.4.21
   ATP + H2O + Nicotinate + 5-Phospho-alpha-D-ribose 1-diphosphate => ADP + Nicotinate D-ribonucleotide + Phosphate + Diphosphate  (cytosol)
   Genes: pncB [ECD_00935]

10. NAD transhydrogenase, EC 1.6.1.1, 1.6.1.2, 1.6.1.3
   NAD+ + NADPH => NADH + NADP+  (cytosol)
   Genes: sthA [ECD_03847]

11. L-aspartate oxidase, EC 1.4.3.16
   L-Aspartate + O2 => Hydrogen peroxide + H+ + Iminoaspartate  (cytosol)
   Genes: nadB [ECD_02468]

12. Quinolinate synthase, EC 2.5.1.72
   Dihydroxyacetone phosphate + Iminoaspartate => 2 H2O + Phosphate + Quinolinate  (cytosol)
   Genes: nadA [ECD_00703]

13. Nicotinate-nucleotide diphosphorylase (carboxylating), EC 2.4.2.19
   2 H+ + 5-Phospho-alpha-D-ribose 1-diphosphate + Quinolinate => CO2 + Nicotinate D-ribonucleotide + Diphosphate  (cytosol)
   Genes: nadC [ECD_00108]

14. NADP phosphatase, EC 3.1.3.-, 3.1.3.1, 3.1.3.2
   H2O + NADP+ => NAD+ + Phosphate  (cytosol)

Subsystem: Nicotinate and nicotinamide metabolism